MNXR171336: reaction in the MetaNetX namespace

Reaction: N-terminal L-cysteinyl-[protein]-C-terminal glycyl cholesterol ester (MNXM1091070) + hexadecanoyl-CoA (MNXM1106160) = N-terminal N-hexadecanoyl-L-cysteinyl-[protein]-C-terminal glycyl cholesterol ester (MNXM1091071) + CoA (MNXM727276)
Not balanced or not checked.
Compounds:
- N-terminal L-cysteinyl-[protein]-C-terminal glycyl cholesterol ester (MNXM1091070; rheaG:15388)
- hexadecanoyl-CoA (MNXM1106160; chebi:57379), C37H62N7O17P3S, charge -4, SMILES CCCCCCCCCCCCCCCC(=O)SCCNC(=O)CCNC(=O)[C@H](O)C(C)(C)COP(=O)([O-])OP(=O)([O-])OC[C@H]1O[C@@H](N2C=NC3=C2N=CN=C3N)[C@H](O)[C@@H]1OP(=O)([O-])[O-]
- N-terminal N-hexadecanoyl-L-cysteinyl-[protein]-C-terminal glycyl cholesterol ester (MNXM1091071; rheaG:15389)
- CoA (MNXM727276; chebi:57287), C21H32N7O16P3S, charge -4, SMILES CC(C)(COP(=O)([O-])OP(=O)([O-])OC[C@H]1O[C@@H](N2C=NC3=C2N=CN=C3N)[C@H](O)[C@@H]1OP(=O)([O-])[O-])[C@@H](O)C(=O)NCCC(=O)NCCS

The same reaction in each source database:
- Rhea 59580: N-terminal L-cysteinyl-[protein]-C-terminal glycyl cholesterol ester + hexadecanoyl-CoA = N-terminal N-hexadecanoyl-L-cysteinyl-[protein]-C-terminal glycyl cholesterol ester + CoA + H(+)
